Reaction: (R)-3-hydroxybutanoate [side 1] + all-trans-retinoate [side 2] = (R)-3-hydroxybutanoate [side 2] + all-trans-retinoate [side 1]
Mass and charge balanced. Transport between compartments.
Compounds:
- (R)-3-hydroxybutanoate (MNXM1104965; chebi:10983), C4H7O3, charge -1, SMILES C[C@@H](O)CC(=O)[O-]
- all-trans-retinoate (MNXM1364381; chebi:35291), C20H27O2, charge -1, SMILES CC1=C(/C=C/C(C)=C/C=C/C(C)=C/C(=O)[O-])C(C)(C)CCC1

The same reaction in each source database:
- BiGG: Retinoate [cytosol] + (R)-3-Hydroxybutanoate [extracellular] = (R)-3-Hydroxybutanoate [cytosol] + Retinoate [extracellular]
- VMH: (R)-3-hydroxybutyrate [cytosol] + all-trans-retinoate [extracellular] => (R)-3-hydroxybutyrate [extracellular] + all-trans-retinoate [cytosol]

Names: Major Facilitator(MFS)
EC numbers: 2.A.1.13.1
Source identifiers: BiGG r2132, VMH r2132
MetaNetX MNXR106034
